PSIP1: pathway-derived functional interactions
Reactome functional interaction network. Organism: Homo sapiens.

- PSIP1 is acted on by [expression control] EP300.
- PSIP1 is functionally linked, without direction, to [same complex, same reaction, shared input] KPNA1.
- PSIP1 is functionally linked, without direction, to [same complex, shared input] AAAS, ASH2L, BANF1, DPY30, HMGA1, KMT2A, KMT2B, MEN1, NDC1, NUP107, NUP133, NUP153, NUP155, NUP160, NUP188, NUP205, NUP210, NUP214, NUP35, NUP37, NUP42, NUP43, NUP50, NUP54, NUP58, NUP62, NUP85, NUP88, NUP93, NUP98, POM121, POM121C, PPIA, RAE1, RANBP2, RBBP5, SEC13, SEH1L, TPR, WDR5.
- PSIP1 is functionally linked, without direction, to [shared input] XRCC5, XRCC6.
- PSIP1 is inhibited by (-) [inhibition, same complex, shared input] APOBEC3G.